cinobufagin
Homo sapiens, Comparative Toxicogenomics Database, MeSH C002471

Cinobufagin results in increased expression of mRNA:
- ANXA1, BHLHE40, CDK9, FOS, JUN, JUNB, KLF10, RUNX1, SAT1, TGFB1, TGFBR1, TIMP2, TNF, TXNIP (PMID 35447139)
- CYP3A4 (PMID 22178124)

Cinobufagin results in decreased expression of mRNA:
- CCT3, DCTPP1, GRWD1, HSP90AB1, ODC1, RPL6, RRP9, TFB2M (PMID 35447139)
- CCNA2, CDK2, CDKN1A, MYC, PCNA (PMID 21215801)

Cinobufagin results in decreased expression of protein:
- BCL2, BIRC2, BIRC5, RELA, XIAP (PMID 23164673)
- CDK2, CDKN1A, MYC, PCNA (PMID 21215801)
- EGFR (PMID 34619160)
- TYMS (PMID 35427566)

Cinobufagin results in increased expression of protein:
- BAX (PMID 23164673)
- H2AX (PMID 35427566)

Cinobufagin results in increased expression of protein modified form:
- GSK3B, PARP1 (PMID 23164673)

Interactions in context:
- cinobufagin results in decreased expression of and results in decreased phosphorylation of CDK2 protein (PMID 34619160)
- cinobufagin promotes the reaction [CYP3A4 protein results in increased metabolism of Midazolam] (PMID 22178124)
- cinobufagin results in increased expression of and results in increased activity of CYP3A4 protein (PMID 22178124)
- CYP3A4 protein results in increased metabolism of cinobufagin (PMID 22178124)
- Ketoconazole inhibits the reaction [CYP3A4 protein results in increased metabolism of cinobufagin] (PMID 22178124)
- GSK3B protein affects the susceptibility to cinobufagin (PMID 23164673)
- GSK3B protein mutant form inhibits the reaction [cinobufagin results in decreased expression of RELA protein] (PMID 23164673)
- GSK3B protein mutant form inhibits the reaction [cinobufagin results in increased expression of PARP1 protein modified form] (PMID 23164673)
- SB 216763 inhibits the reaction [cinobufagin results in increased expression of GSK3B protein modified form] (PMID 23164673)
- SB 216763 promotes the reaction [cinobufagin results in increased expression of PARP1 protein modified form] (PMID 23164673)
- SB 216763 promotes the reaction [cinobufagin results in decreased expression of RELA protein] (PMID 23164673)
- benzyloxycarbonylleucyl-leucyl-leucine aldehyde inhibits the reaction [cinobufagin results in decreased expression of TYMS protein] (PMID 35427566)
- cinobufagin promotes the reaction [Cycloheximide results in decreased expression of TYMS protein] (PMID 35427566)

Effects on cell and tissue processes:
- cinobufagin results in increased apoptotic process, in Hep G2 Cells (PMID 21215801)
- cinobufagin results in increased apoptotic process, in Granulocyte Precursor Cells, Cell Line, Tumor (PMID 35447139)
- cinobufagin results in increased apoptotic process, in HL-60 Cells (PMID 35447139)
- cinobufagin results in increased calcium-mediated signaling, in Hep G2 Cells (PMID 21215801)
- cinobufagin results in decreased cell chemotaxis, in Nasopharynx, Cell Line, Tumor (PMID 38477013)
- MIR2110 affects the reaction [cinobufagin results in decreased cell chemotaxis], in Nasopharynx, Cell Line, Tumor (PMID 38477013)
- cinobufagin results in decreased cell cycle, in Hep G2 Cells (PMID 21215801)
- cinobufagin results in increased cell death, in MCF-7 Cells (PMID 22560901)
- cinobufagin results in decreased cell population proliferation, in Hep G2 Cells (PMID 21215801, 35427566)
- cinobufagin results in decreased cell population proliferation, in MCF-7 Cells (PMID 22560901)
- cinobufagin results in decreased cell population proliferation, in Liver, Cell Line, Tumor (PMID 35427566)
- MAPK1 protein inhibits the reaction [cinobufagin results in decreased cell population proliferation], in Hep G2 Cells (PMID 21215801)
- CDK2 protein affects the reaction [cinobufagin results in decreased cellular metabolic process], in Hep G2 Cells (PMID 34619160)
- CDK2 protein affects the reaction [cinobufagin results in decreased cellular metabolic process], in Hepatocytes, Cell Line, Tumor (PMID 34619160)
- cinobufagin affects the reaction [Fluorouracil results in decreased cellular metabolic process], in Hep G2 Cells (PMID 35427566)
- cinobufagin promotes the reaction [CDK2 protein affects cellular metabolic process], in Hep G2 Cells (PMID 34619160)
- cinobufagin promotes the reaction [CDK2 protein affects cellular metabolic process], in Hepatocytes, Cell Line, Tumor (PMID 34619160)
- cinobufagin promotes the reaction [EGFR protein affects cellular metabolic process], in Hep G2 Cells (PMID 34619160)
- cinobufagin promotes the reaction [EGFR protein affects cellular metabolic process], in Hepatocytes, Cell Line, Tumor (PMID 34619160)
- cinobufagin promotes the reaction [Fluorouracil results in decreased cellular metabolic process], in Liver, Cell Line, Tumor (PMID 35427566)
- cinobufagin results in decreased cellular metabolic process, in Hep G2 Cells (PMID 34619160, 35427566)
- cinobufagin results in decreased cellular metabolic process, in Hepatocytes, Cell Line, Tumor (PMID 34619160)
- cinobufagin results in decreased cellular metabolic process, in HL-60 Cells (PMID 35447139)
- cinobufagin results in decreased cellular metabolic process, in Granulocyte Precursor Cells, Cell Line, Tumor (PMID 35447139)
- cinobufagin results in decreased cellular metabolic process, in Liver, Cell Line, Tumor (PMID 35427566)
- CVT 313 promotes the reaction [cinobufagin results in decreased cellular metabolic process], in Hep G2 Cells (PMID 34619160)
- CVT 313 promotes the reaction [cinobufagin results in decreased cellular metabolic process], in Hepatocytes, Cell Line, Tumor (PMID 34619160)
- EGFR protein affects the reaction [cinobufagin results in decreased cellular metabolic process], in Hep G2 Cells (PMID 34619160)
- EGFR protein affects the reaction [cinobufagin results in decreased cellular metabolic process], in Hepatocytes, Cell Line, Tumor (PMID 34619160)
- Gefitinib promotes the reaction [cinobufagin results in decreased cellular metabolic process], in Hep G2 Cells (PMID 34619160)
- Gefitinib promotes the reaction [cinobufagin results in decreased cellular metabolic process], in Hepatocytes, Cell Line, Tumor (PMID 34619160)
- TYMS protein affects the reaction [cinobufagin results in decreased cellular metabolic process], in Hep G2 Cells (PMID 35427566)
- TYMS protein affects the reaction [cinobufagin results in decreased cellular metabolic process], in Liver, Cell Line, Tumor (PMID 35427566)
- cinobufagin results in increased DNA catabolic process, endonucleolytic, in Hep G2 Cells, Cell Nucleus (PMID 35427566)
- cinobufagin results in increased DNA catabolic process, endonucleolytic, in Liver, Cell Line, Tumor, Cell Nucleus (PMID 35427566)
- [cinobufagin results in increased DNA catabolic process, endonucleolytic] which results in increased expression of H2AX protein, in Hep G2 Cells, Cell Nucleus (PMID 35427566)
- [cinobufagin results in increased DNA catabolic process, endonucleolytic] which results in increased expression of H2AX protein, in Liver, Cell Line, Tumor, Cell Nucleus (PMID 35427566)
- [cinobufagin affects mitotic cell cycle process] which results in decreased G0 to G1 transition, in Hep G2 Cells (PMID 34619160, 35427566)
- [cinobufagin affects mitotic cell cycle process] which results in decreased G0 to G1 transition, in Liver, Cell Line, Tumor (PMID 35427566)
- [cinobufagin results in increased mitotic cell cycle process] which results in decreased G0 to G1 transition, in Hepatocytes, Cell Line, Tumor (PMID 34619160)
- [cinobufagin affects mitotic cell cycle process] which results in increased G2/M transition of mitotic cell cycle, in Hep G2 Cells (PMID 34619160, 35427566)
- [cinobufagin affects mitotic cell cycle process] which results in increased G2/M transition of mitotic cell cycle, in Liver, Cell Line, Tumor (PMID 35427566)
- [cinobufagin results in increased mitotic cell cycle process] which results in increased G2/M transition of mitotic cell cycle, in Hepatocytes, Cell Line, Tumor (PMID 34619160)
- cinobufagin affects histone H3-K27 acetylation, in HL-60 Cells (PMID 35447139)
- [cinobufagin affects histone H3-K27 acetylation] which results in increased expression of ANXA1 mRNA, in HL-60 Cells (PMID 35447139)
- [cinobufagin affects histone H3-K27 acetylation] which results in increased expression of BHLHE40 mRNA, in HL-60 Cells (PMID 35447139)
- [cinobufagin affects histone H3-K27 acetylation] which results in increased expression of CDK9 mRNA, in HL-60 Cells (PMID 35447139)
- [cinobufagin affects histone H3-K27 acetylation] which results in increased expression of JUNB mRNA, in HL-60 Cells (PMID 35447139)
- [cinobufagin affects histone H3-K27 acetylation] which results in increased expression of JUN mRNA, in HL-60 Cells (PMID 35447139)
- [cinobufagin affects histone H3-K27 acetylation] which results in increased expression of KLF10 mRNA, in HL-60 Cells (PMID 35447139)
- [cinobufagin affects histone H3-K27 acetylation] which results in increased expression of SAT1 mRNA, in HL-60 Cells (PMID 35447139)
- [cinobufagin affects histone H3-K27 acetylation] which results in increased expression of TGFB1 mRNA, in HL-60 Cells (PMID 35447139)
- [cinobufagin affects histone H3-K27 acetylation] which results in increased expression of TGFBR1 mRNA, in HL-60 Cells (PMID 35447139)
- [cinobufagin affects histone H3-K27 acetylation] which results in increased expression of TIMP2 mRNA, in HL-60 Cells (PMID 35447139)
- [cinobufagin affects histone H3-K27 acetylation] which results in increased expression of TNF mRNA, in HL-60 Cells (PMID 35447139)
- [cinobufagin affects histone H3-K27 acetylation] which results in increased expression of TXNIP mRNA, in HL-60 Cells (PMID 35447139)
- cinobufagin affects mitotic cell cycle process, in Hep G2 Cells (PMID 34619160, 35427566)
- cinobufagin affects mitotic cell cycle process, in Liver, Cell Line, Tumor (PMID 35427566)
- cinobufagin results in increased mitotic cell cycle process, in Hepatocytes, Cell Line, Tumor (PMID 34619160)
- cinobufagin affects negative regulation of cell population proliferation, in Bone and Bones, Cell Line, Tumor (PMID 23164673)
- cinobufagin affects positive regulation of apoptotic process, in Bone and Bones, Cell Line, Tumor (PMID 23164673)
- SB 216763 promotes the reaction [cinobufagin affects positive regulation of apoptotic process], in Bone and Bones, Cell Line, Tumor (PMID 23164673)
- cinobufagin affects regulation of cell cycle, in Bone and Bones, Cell Line, Tumor (PMID 23164673)
- cinobufagin results in decreased wound healing, spreading of cells, in Nasopharynx, Cell Line, Tumor (PMID 38477013)
- MIR2110 affects the reaction [cinobufagin results in decreased wound healing, spreading of cells], in Nasopharynx, Cell Line, Tumor (PMID 38477013)
